Pathway figure: Proposed pathway by which exercise regulates plasma bilirubin levels
Paper: Rats Genetically Selected for High Aerobic Exercise Capacity Have Elevated Plasma Bilirubin by Upregulation of Hepatic Biliverdin Reductase-A (BVRA) and Suppression of UGT1A1. Terry D. Hinds, et al. Antioxidants (Basel). 2020 Sep;9(9):889. PMC7554716, F7
Text mining of the figure suggests these Homo sapiens genes: BLVRA, UGT1A1, UGT1A10, UGT1A8, UGT1A7, UGT1A6, UGT1A4, PPARA

Caption: Schematic diagram of the proposed pathway by which exercise regulates plasma bilirubin levels. Exercise upregulates hepatic biliverdin reductase-A (BVRA) and suppresses UDP Glucuronosyltransferase Family 1 Member A1 (UGT1A1) resulting in increased plasma levels of bilirubin. Bilirubin then activates hepatic peroxisome proliferator-activated receptor-α (PPARα) and its target genes to enhance glycogen synthesis and mitochondrial β-oxidation.
